MNXR178428: RXN0-4462.c

Reaction: G6276-MONOMER (MNXM521721) + glyoxylate (MNXM69) = MONOMER0-2201 (MNXM570868)
Not balanced or not checked.
Compounds:
- G6276-MONOMER (MNXM521721; seedM:cpd29265)
- glyoxylate (MNXM69; chebi:36655), C2HO3, charge -1, SMILES O=CC(=O)[O-]
- MONOMER0-2201 (MNXM570868; seedM:cpd29372)

The same reaction in each source database:
- ModelSEED rxn28658 (RXN0-4462.c): Glyoxalate + G6276-MONOMER = MONOMER0-2201
